Reaction: Succinyl-CoA + Naphthyl-2-methyl-succinic acid <-> Succinate + Naphthyl-2-oxomethyl-succinyl-CoA (SABIO-RK)
Pathways: Degradation of aromatic compounds; Microbial metabolism in diverse environments; Naphthalene degradation
KEGG Reaction: R06904